Pentose and glucuronate interconversion in Burkholderia cenocepacia (strain ATCC BAA-245 / DSM 16553 / LMG 16656 / NCTC 13227 / J2315 / CF5610) (Burkholderia cepacia (strain J2315))

Class: Carbohydrate metabolism

Member: Mannonate dehydratase, gene uxuA (BceJ2315_51210), UniProt B4EKS2, EC 4.2.1.8
  D-mannonate = 2-dehydro-3-deoxy-D-gluconate + H2O [RHEA:20097]
  Cofactors: Fe(2+), Mn(2+)
  Evidence for the pathway: by sequence model
